Cul3 (MGI:MGI:1347360)
GO-CAM causal activity model. Organism: Mus musculus.

Annotated activities:
- Cul3 has Notch binding [sequence orthology: PMID 25401743]
- Cul3 has cyclin binding; input Ccne1 [physical interaction: PMID 10500095]
- Cul3 has identical protein binding; input Cul3 [physical interaction: PMID 22709582]
- Cul3 acts causally upstream of or within liver morphogenesis [mutant phenotype: PMID 17339333]
- Cul3 acts causally upstream of or within in utero embryonic development [mutant phenotype: PMID 10500095]
- Cul3 acts causally upstream of or within gastrulation [mutant phenotype: PMID 10500095]
- Cul3 acts causally upstream of or within mitotic cell cycle [mutant phenotype: PMID 17339333]
- Cul3 acts causally upstream of or within proteasome-mediated ubiquitin-dependent protein catabolic process (input Pdx1) [genetic interaction: PMID 20811152]
- Cul3 acts causally upstream of or within Wnt signaling pathway [direct assay: PMID 19056892]
- Cul3 acts causally upstream of or within anaphase-promoting complex-dependent catabolic process [sequence similarity: PMID 10500095]
- Cul3 acts causally upstream of or within cell morphogenesis [mutant phenotype: PMID 10500095]
- Cul3 acts causally upstream of or within regulation of transcription by RNA polymerase II [genetic interaction: PMID 24863065]
- Cul3 acts causally upstream of or within negative regulation of transcription by RNA polymerase II [mutant phenotype: PMID 17339333]
- Cul3 acts causally upstream of or within fibroblast apoptotic process [mutant phenotype: PMID 17339333]
- Cul3 acts causally upstream of or within trophectodermal cellular morphogenesis [mutant phenotype: PMID 10500095]
- Cul3 acts causally upstream of or within ubiquitin-dependent protein catabolic process [sequence orthology: PMID 25401743]
- Cul3 has protein binding; input Rabl2; occurs in testis [physical interaction: PMID 23055941]
- Cul3 has protein binding; input Bcl6 [physical interaction: PMID 24863065]
- Cul3 has protein binding; input Cul5 [physical interaction: PMID 22709582]
- Cul3 has protein binding; input Klhl40 [physical interaction: PMID 24361185]
Other statements:
- Cul3 (located in Golgi apparatus) [direct assay: PMID 10500095]
- Cul3 (located in cytoplasm) [direct assay: PMID 24863065]
- Cul3 (located in nucleus) [direct assay: PMID 24863065]